EC 5.3.99.3: prostaglandin-E synthase (BRENDA) (part 5 of 7)
Reaction: (13E)-(15S)-15-hydroxy-9-oxoprosta-10,13-dienoate = (13E)-(15S)-15-hydroxy-9-oxoprosta-11,13-dienoate

Hieke, M.; Greiner, C.; Dittrich, M.; Reisen, F.; Schneider, G.; Schubert-Zsilavecz, M.; Werz, O. Discovery and biological evaluation of a novel class of dual microsomal prostaglandin E2 synthase-1/5-lipoxygenase inhibitors based on 2-[(4,6-diphenethoxypyrimidin-2-yl)thio]hexanoic acid (2011), J. Med. Chem., 54, 4490-4507.
Organisms: Homo sapiens
IC50: 0.01 mM for [[4,6-bis(2-phenylethoxy)pyrimidin-2-yl]sulfanyl]acetic acid (IC50 above 0.01 mM, in potassium phosphate buffer (0.1 M, pH 7.4) containing 2.5 mM glutathione, at 4°C); 0.01 mM for 2-[(4,6-bis[2-[4-(trifluoromethoxy)phenyl]ethoxy]pyrimidin-2-yl)sulfanyl]hexanoic acid (IC50 above 0.01 mM, in potassium phosphate buffer (0.1 M, pH 7.4) containing 2.5 mM glutathione, at 4°C); 0.01 mM for 2-([4,6-bis[2-(4-methoxyphenyl)ethoxy]pyrimidin-2-yl]sulfanyl)hexanoic acid (IC50 above 0.01 mM, in potassium phosphate buffer (0.1 M, pH 7.4) containing 2.5 mM glutathione, at 4°C); 0.01 mM for 2-[[4,6-bis(2-cycloheptylethoxy)pyrimidin-2-yl]sulfanyl]hexanoic acid (IC50 above 0.01 mM, in potassium phosphate buffer (0.1 M, pH 7.4) containing 2.5 mM glutathione, at 4°C); 0.01 mM for 2-[[4,6-bis(2-cyclopentylethoxy)pyrimidin-2-yl]sulfanyl]hexanoic acid (IC50 above 0.01 mM, in potassium phosphate buffer (0.1 M, pH 7.4) containing 2.5 mM glutathione, at 4°C); 0.01 mM for 2-[[4,6-bis(3-methylbutoxy)pyrimidin-2-yl]sulfanyl]hexanoic acid (IC50 above 0.01 mM, in potassium phosphate buffer (0.1 M, pH 7.4) containing 2.5 mM glutathione, at 4°C); 0.01 mM for 2-[2,4-bis(2-phenylethoxy)benzyl]hexanoic acid (IC50 above 0.01 mM, in potassium phosphate buffer (0.1 M, pH 7.4) containing 2.5 mM glutathione, at 4°C); 0.01 mM for (2E)-2-(2,5-bis[[4-(trifluoromethyl)benzyl]oxy]benzylidene)hexanoic acid (IC50 above 0.01 mM, in potassium phosphate buffer (0.1 M, pH 7.4) containing 2.5 mM glutathione, at 4°C); 0.01 mM for (2E)-2-[5-(2-cyclohexylethoxy)-2-[[4-(trifluoromethyl)benzyl]oxy]benzylidene]hexanoic acid (IC50 above 0.01 mM, in potassium phosphate buffer (0.1 M, pH 7.4) containing 2.5 mM glutathione, at 4°C)
Localisation: microsome
Source tissue: A-549 cell
Names used: microsomal prostaglandin E2 synthase-1; mPGES-1

Isono, M.; Suzuki, T.; Hosono, K.; Hayashi, I.; Sakagami, H.; Uematsu, S.; Akira, S.; DeClerck, Y.A.; Okamoto, H.; Majima, M. Microsomal prostaglandin E synthase-1 enhances bone cancer growth and bone cancer-related pain behaviors in mice (2011), Life Sci., 88, 693-700.
Organisms: Mus musculus
Substrates and products: Prostaglandin H2 -> Prostaglandin E2
Cofactors: glutathione
Function: malfunction PGES-1-deficient mice exhibit reduced tumor growth in bone marrow and significantly fewer spontaneous flinches and their onset is several days later compared to wild type mice; physiological function microsomal prostaglandin E synthase-1 enhances bone cancer growth and bone cancer-related pain behaviors in mice
Localisation: microsome
Source tissue: Lewis lung carcinoma cell
Application: medicine inhibition of mPGES-1 may have clinical utility in the management of bone cancer pain
Names used: microsomal prostaglandin E synthase-1; mPGES-1

Nakatani, Y.; Hokonohara, Y.; Tajima, Y.; Kudo, I.; Hara, S. Involvement of the constitutive prostaglandin E synthase cPGES/p23 in expression of an initial prostaglandin E2 inactivating enzyme, 15-PGDH (2011), Prostaglandins Other Lipid Mediat., 94, 112-117.
Organisms: Mus musculus, Rattus norvegicus
Natural substrates and products: Prostaglandin H2 -> Prostaglandin E2 [Mus musculus, Rattus norvegicus]
Function: malfunction (embryonic fibroblasts deficient in cPGES/p23 decrease the expression of the prostaglandin E2 degrading enzyme, 15-hydroxyprostaglandin dehydrogenase, which catalyzes the inactivating conversion of the PGE2 15-OH to a 15-keto group) [Mus musculus]; malfunction (fibroblasts deficient in cPGES/p23 decrease the expression of the prostaglandin E2 degrading enzyme, 15-hydroxyprostaglandin dehydrogenase, which catalyzes the inactivating conversion of the PGE2 15-OH to a 15-keto group) [Rattus norvegicus]; metabolism (the prostaglandin E2-inactivating pathway is controlled by cPGES/p23) [Mus musculus, Rattus norvegicus]
Source tissue: 3Y1 cell [Rattus norvegicus]; embryonic fibroblast [Mus musculus]; MEF cell [Mus musculus]
Names used: CPGES [Mus musculus, Rattus norvegicus]; p23 [Mus musculus, Rattus norvegicus]; Prostaglandin E synthase [Mus musculus, Rattus norvegicus]

Yamamoto, K.; Suzuki, M.; Higashiura, A.; Aritake, K.; Urade, Y.; Uodome, N.; Hossain, T.; Nakagawa, A. New insights into the catalytic mechanism of Bombyx mori prostaglandin E synthase gained from structure-function analysis (2013), Biochem. Biophys. Res. Commun., 440, 762-767.
Organisms: Bombyx mori
Natural substrates and products: (5Z,13E,15S)-9alpha,11alpha-epidioxy-15-hydroxyprosta-5,13-dienoate -> (5Z,13E,15S)-11alpha,15-dihydroxy-9-oxoprosta-5,13-dienoate
Substrates and products: the enzyme also shows glutathione transferase activity with 1-chloro-2,4-dinitrobenzene
Activators (+): glutathione (the N-terminal domain contains the GSH-binding site (G-site))
Function: evolution (the enzyme belongs to Sigma class glutathione transferase); the electron-sharing network of the Bombyx mori enzyme includes Asn95, Asp96, and Arg98, the residues contribute to catalytic activity. The C-terminal domain contains the binding site for hydrophobic substrate and PGH2, active site and substrate binding site structures, overview
Variants: D97A (site-directed mutagenesis, isomerase inactive mutant); N96A (site-directed mutagenesis, the mutant shows reduced isomerase activity compared to the wild-type enzyme); R99A (site-directed mutagenesis, isomerase inactive mutant)
Subunits: the N-terminal domain contains the GSH-binding site (G-site), and the C-terminal domain contains the binding site for hydrophobic substrate and PGH2
pH optimum: 8 (assay at)
Temperature optimum: 25 °C (assay at)
Crystal structure: purified enzyme in complex with glutathione sulfonic acid, sitting drop vapor diffusion method, mixing of 10 mg/ml protein in 20 mM Tris-HCl , pH 8.5, and 0.2 M NaCl with 0.1 M HEPES, pH 7.5, 30% PEG 400 w/v, and 20% 1,2-propanediol v/v, in a 1:1 or 1:2 ratio, X-ray diffraction structure determination and analysis at 1.37 A resolution, molecular replacement
Cloning: recombinant expression
Purification: recombinant enzyme by ammonium sulfate fractionation, ion exchange chromatography, and gel filtration
Names used: PGES; Prostaglandin E synthase

Shang, E.; Wu, Y.; Liu, P.; Liu, Y.; Zhu, W.; Deng, X.; He, C.; He, S.; Li, C.; Lai, L. Benzo[d]isothiazole 1,1-dioxide derivatives as dual functional inhibitors of 5-lipoxygenase and microsomal prostaglandin E2 synthase-1 (2014), Bioorg. Med. Chem. Lett., 24, 2764-2767.
Organisms: Homo sapiens
Protein: microsomal isozyme mPGES-1
Inhibitors (-): 3-(naphthalen-1-ylamino)-6-nitrobenzo[d]isothiazole 1,1-dioxide; 6-nitro-3-(m-tolylamino) benzo[d]isothiazole 1,1-dioxide (i.e. JMC-7); 6-nitro-N-phenyl-1,2-benzothiazol-3-amine 1,1-dioxide; 6-nitro-N-[3-(propan-2-yl)phenyl]-1,2-benzothiazol-3-amine 1,1-dioxide; MF63; synthesis and inhibitory potency of a series of 6-nitro-3-(m-tolylamino) benzo[d]isothiazole 1,1-dioxide analogues against microsomal prostaglandin E2 synthase. No inhibition by Zileuton; N-(1,3-benzodioxol-4-yl)-6-nitro-1,2-benzothiazol-3-amine 1,1-dioxide; N-(2-methylphenyl)-6-nitro-1,2-benzothiazol-3-amine 1,1-dioxide; N-(3,4-dimethoxyphenyl)-6-nitro-1,2-benzothiazol-3-amine 1,1-dioxide; N-(3-bromobenzyl)-6-nitro-1,2-benzothiazol-3-amine 1,1-dioxide; N-(3-bromophenyl)-6-nitro-1,2-benzothiazol-3-amine 1,1-dioxide; N-(3-chlorophenyl)-6-nitro-1,2-benzothiazol-3-amine 1,1-dioxide; N-(3-methoxyphenyl)-6-nitro-1,2-benzothiazol-3-amine 1,1-dioxide; N-(3-tert-butylphenyl)-6-nitro-1,2-benzothiazol-3-amine 1,1-dioxide; N-(4-methoxyphenyl)-6-nitro-1,2-benzothiazol-3-amine 1,1-dioxide; N-(5-bromonaphthalen-1-yl)-6-nitro-1,2-benzothiazol-3-amine 1,1-dioxide; N-(6-nitro-1,1-dioxido-1,2-benzothiazol-3-yl)quinolin-5-amine; N-(biphenyl-3-yl)-6-nitro-1,2-benzothiazol-3-amine 1,1-dioxide
IC50: 0.000003 mM for MF63 (pH and temperature not specified in the publication); 0.00015 mM for N-(6-nitro-1,1-dioxido-1,2-benzothiazol-3-yl)quinolin-5-amine (0.1 M potassium phosphate buffer, pH 7.4, 4°C); 0.0021 mM for 3-(naphthalen-1-ylamino)-6-nitrobenzo[d]isothiazole 1,1-dioxide (0.1 M potassium phosphate buffer, pH 7.4, 4°C); 0.0057 mM for N-(3-chlorophenyl)-6-nitro-1,2-benzothiazol-3-amine 1,1-dioxide (0.1 M potassium phosphate buffer, pH 7.4, 4°C); 0.0067 mM for 6-nitro-3-(m-tolylamino) benzo[d]isothiazole 1,1-dioxide (0.1 M potassium phosphate buffer, pH 7.4, 4°C); 0.0073 mM for N-(3-bromophenyl)-6-nitro-1,2-benzothiazol-3-amine 1,1-dioxide (0.1 M potassium phosphate buffer, pH 7.4, 4°C); 0.0088 mM for N-(3-methoxyphenyl)-6-nitro-1,2-benzothiazol-3-amine 1,1-dioxide (0.1 M potassium phosphate buffer, pH 7.4, 4°C); 0.0169 mM for N-(4-methoxyphenyl)-6-nitro-1,2-benzothiazol-3-amine 1,1-dioxide (0.1 M potassium phosphate buffer, pH 7.4, 4°C); 0.0236 mM for 6-nitro-N-phenyl-1,2-benzothiazol-3-amine 1,1-dioxide (0.1 M potassium phosphate buffer, pH 7.4, 4°C); 0.05 mM for N-(2-methylphenyl)-6-nitro-1,2-benzothiazol-3-amine 1,1-dioxide (above, 0.1 M potassium phosphate buffer, pH 7.4, 4°C); 0.05 mM for 6-nitro-N-[3-(propan-2-yl)phenyl]-1,2-benzothiazol-3-amine 1,1-dioxide (above, 0.1 M potassium phosphate buffer, pH 7.4, 4°C); 0.05 mM for N-(3-tert-butylphenyl)-6-nitro-1,2-benzothiazol-3-amine 1,1-dioxide (above, 0.1 M potassium phosphate buffer, pH 7.4, 4°C); 0.05 mM for N-(biphenyl-3-yl)-6-nitro-1,2-benzothiazol-3-amine 1,1-dioxide (above, 0.1 M potassium phosphate buffer, pH 7.4, 4°C); 0.05 mM for N-(5-bromonaphthalen-1-yl)-6-nitro-1,2-benzothiazol-3-amine 1,1-dioxide (above, 0.1 M potassium phosphate buffer, pH 7.4, 4°C); 0.05 mM for N-(1,3-benzodioxol-4-yl)-6-nitro-1,2-benzothiazol-3-amine 1,1-dioxide (above, 0.1 M potassium phosphate buffer, pH 7.4, 4°C); 0.05 mM for N-(3,4-dimethoxyphenyl)-6-nitro-1,2-benzothiazol-3-amine 1,1-dioxide (above, 0.1 M potassium phosphate buffer, pH 7.4, 4°C); 0.05 mM for N-(3-bromobenzyl)-6-nitro-1,2-benzothiazol-3-amine 1,1-dioxide (above, 0.1 M potassium phosphate buffer, pH 7.4, 4°Cn)
Localisation: microsome (isozyme mPGES-1)
Names used: microsomal prostaglandin E2 synthase-1; mPGES-1; prostaglandin E2 synthase-1

Wiegard, A.; Hanekamp, W.; Griessbach, K.; Fabian, J.; Lehr, M. Pyrrole alkanoic acid derivatives as nuisance inhibitors of microsomal prostaglandin E2 synthase-1 (2012), Eur. J. Med. Chem., 48, 153-163.
Organisms: Homo sapiens
Protein: microsomal isozyme mPGES-1
Substrates and products: (5Z,13E,15S)-9alpha,11alpha-epidioxy-15-hydroxyprosta-5,13-dienoate -> (5Z,13E,15S)-11alpha,15-dihydroxy-9-oxoprosta-5,13-dienoate
Inhibitors (-): (1-benzyl-4-dodecanoyl-3,5-dimethyl-1H-pyrrol-2-yl)acetic acid (35% inhibition at 0.001 mM); (4-dodecanoyl-1,3,5-trimethyl-1H-pyrrol-2-yl)acetic acid (22% inhibition at 0.001 mM); (4-dodecanoyl-3,5-dimethyl-1H-pyrrol-2-yl)acetic acid (17% inhibition at 0.001 mM); 1-benzyl-4-dodecanoyl-3,5-dimethyl-1H-pyrrole-2-carboxylic acid (65% inhibition at 0.001 mM); 2-(4-dodecanoyl-3,5-dimethyl-1-phenylpyrrol-2-yl)acetic acid (23% inhibition at 0.001 mM); 3-(1,3,5-trimethyl-4-octadecanoyl-1H-pyrrol-2-yl)propanoic acid (97% inhibition at 0.001 mM); 3-(1,3,5-trimethyl-4-tetradecanoyl-1H-pyrrol-2-yl)propanoic acid (91% inhibition at 0.001 mM); 3-(1-benzyl-4-dodecanoyl-3,5-dimethyl-1H-pyrrol-2-yl)propanoic acid (62% inhibition at 0.001 mM); 3-(1-benzyl-4-dodecanoyl-5-methyl-3-phenylpyrrol-2-yl)propionic acid (64% inhibition at 0.001 mM); 3-(4-dodecanoyl-1,3,5-trimethyl-1H-pyrrol-2-yl)propanoic acid (54% inhibition at 0.001 mM); 3-(4-dodecanoyl-1,3,5-trimethylpyrrol-2-yl)-N-(benzenesulfonyl)propanamide (77% inhibition at 0.001 mM); 3-(4-dodecanoyl-1,3,5-trimethylpyrrol-2-yl)-N-(methanesulfonyl)propanamide (52% inhibition at 0.001 mM); 3-(4-dodecanoyl-1,3,5-trimethylpyrrol-2-yl)propanamide (39% inhibition at 0.001 mM); 3-(4-dodecanoyl-1,3,5-trimethylpyrrol-2-yl)propanehydrazide (35% inhibition at 0.001 mM); 3-(4-dodecanoyl-1,3,5-trimethylpyrrol-2-yl)propanenitrile (22% inhibition at 0.001 mM); 3-(4-dodecanoyl-1,5-dimethyl-3-phenyl-1H-pyrrol-2-yl)propanoic acid (90% inhibition at 0.001 mM); 3-(4-dodecanoyl-3,5-dimethyl-1-phenylpyrrol-2-yl)propionic acid (65% inhibition at 0.001 mM); 3-(4-dodecanoyl-3,5-dimethyl-1H-pyrrol-2-yl)propanoic acid (38% inhibition at 0.001 mM); 3-(4-hexadecanoyl-1,3,5-trimethyl-1H-pyrrol-2-yl)propanoic acid (97% inhibition at 0.001 mM); 3-[1-(4-carbamoylbenzyl)-4-dodecanoyl-3,5-dimethyl-1H-pyrrol-2-yl]propanoic acid (28% inhibition at 0.001 mM); 3-[1-(4-chlorobenzyl)-4-dodecanoyl-3,5-dimethyl-1H-pyrrol-2-yl]propanoic acid (78% inhibition at 0.001 mM); 3-[3-(tert-butylsulfanyl)-1-(4-chlorobenzyl)-5-(propan-2-yl)-1H-indol-2-yl]-2,2-dimethylpropanoic acid (75% inhibition at 0.01 mM); 3-[4-(4-butoxybenzoyl)-1,3,5-trimethyl-1H-pyrrol-2-yl]propanoic acid (32% inhibition at 0.001 mM); 3-[4-dodecanoyl-1-(4-hydroxybenzyl)-3,5-dimethyl-1H-pyrrol-2-yl]propanoic acid (53% inhibition at 0.001 mM); 3-[4-dodecanoyl-1-(4-methoxybenzyl)-3,5-dimethyl-1H-pyrrol-2-yl]propanoic acid (72% inhibition at 0.001 mM); 3-[4-dodecanoyl-3,5-dimethyl-1-(4-methylbenzyl)-1H-pyrrol-2-yl]propanoic acid (52% inhibition at 0.001 mM); 4-(4-dodecanoyl-1,3,5-trimethylpyrrol-2-yl)butanoic acid (70% inhibition at 0.001 mM); 4-dodecanoyl-1,3,5-trimethyl-1H-pyrrole-2-carboxylic acid (37% inhibition at 0.001 mM; 59% inhibition at 0.001 mM); 4-dodecanoyl-3,5-dimethyl-1-phenylpyrrole-2-carboxylic acid (99% inhibition at 0.001 mM); 4-dodecanoyl-3,5-dimethyl-1H-pyrrole-2-carboxylic acid (62% inhibition at 0.001 mM); 4-[[2-(2-carboxyethyl)-4-dodecanoyl-3,5-dimethyl-1H-pyrrol-1-yl]methyl]benzoic acid (27% inhibition at 0.001 mM); pyrrole alkanoic acid derivatives as nuisance inhibitors of microsomal prostaglandin E2 synthase-1, overview. No inhibition at 0.001 mM by 3-(4-butanoyl-1,3,5-trimethyl-1H-pyrrol-2-yl)propanoic acid, 3-(4-heptanoyl-1,3,5-trimethyl-1H-pyrrol-2-yl)propanoic acid, 3-(1,3,5-trimethyl-4-octanoyl-1H-pyrrol-2-yl)propanoic acid, 3-(4-decanoyl-1,3,5-trimethyl-1H-pyrrol-2-yl)propanoic acid, 3-[1,3,5-trimethyl-4-[2-(octyloxy)benzoyl]-1H-pyrrol-2-yl]propanoic acid, 3-[4-(3-heptyloxybenzoyl)-1,3,5-trimethylpyrrol-2-yl]propionic acid, 3-(4-benzoyl-1,3,5-trimethyl-1H-pyrrol-2-yl)propanoic acid, 3-[1,3,5-trimethyl-4-(naphthalen-1-ylcarbonyl)-1H-pyrrol-2-yl]propanoic acid, 3-[1,3,5-trimethyl-4-(naphthalen-2-ylcarbonyl)-1H-pyrrol-2-yl]propanoic acid, 3-[4-(2-ethylbenzoyl)-1,3,5-trimethyl-1H-pyrrol-2-yl]propanoic acid, 3-[4-(4-ethylbenzoyl)-1,3,5-trimethyl-1H-pyrrol-2-yl]propanoic acid, 3-[4-(4-benzylbenzoyl)-1,3,5-trimethyl-1H-pyrrol-2-yl]propanoic acid, 4-dodecanoyl-1-methyl-1H-pyrrole-2-carboxylic acid, (4-dodecanoyl-1-methyl-1H-pyrrol-2-yl)acetic acid, and 3-(4-dodecanoyl-1-methyl-1H-pyrrol-2-yl)propanoic acid
Localisation: microsome (isozyme mPGES-1)
pH optimum: 7.2 (assay at)
Temperature optimum: 22 °C (assay at room temperature)
Names used: microsomal prostaglandin E2 synthase-1; mPGES-1; prostaglandin E2 synthase-1

Takusagawa, F. Microsomal prostaglandin E synthase type 2 (mPGES2) is a glutathione-dependent heme protein, and dithiothreitol dissociates the bound heme to produce active prostaglandin E2 synthase in vitro (2013), J. Biol. Chem., 288, 10166-10175.
Organisms: Macaca fascicularis
Protein: PTGES2 (Q9N0A4) (isozyme mPGES2)
Natural substrates and products: (5Z,13E,15S)-9alpha,11alpha-epidioxy-15-hydroxyprosta-5,13-dienoate -> (5Z,13E,15S)-11alpha,15-dihydroxy-9-oxoprosta-5,13-dienoate (reaction of heme-free isozyme mPGES2)
Substrates and products: heme-free isozyme mPGES2 and heme-bound isozyme mPGES2 catalyze isomerization of prostaglandin H2 to prostaglandin E2 and conversion of prostaglandin H2 to to (12S)-hydroxy-(5Z,8E,10E)-heptadecatrienoic acid and malondialdehyde, respectively
Activators (+): dithiothreitol (leads to dissociation of the bound heme which is hindered by imidazole); GSH (mPGES2 has a GSH-binding motif, the GSH molecule binds at the predicted amino acid residues 148VPxL to 164DSxxI. GSH is essential for heme binding to isozyme mPGES2, structures of GSH-heme complex-binding cavity in isozyme mPGES2, overview)
Inhibitors (-): heme (heme is bound to the enzyme subunits and alters the enzyme catalytic specificity, overview. Heme is attached to the bound GSH by an iron-sulfur bond, but heme cannot bind to mPGES2 in the absence of GSH, other sulfhydryl compounds, such as DTT and 2-mercaptoethanol, are unable to promote heme binding to isozyme mPGES2. Bound heme is oxidized by H2O2, but it does not dissociate from mPGES2); imidazole (imidazole stacks on the bound heme and inhibits heme oxidation by H2O2, heme dissociation by DTT, and catalytic activity)
Expression: iron does not induce the enzyme expression
Localisation: membrane (membrane-associated prostaglandin E synthase-2); microsome
Source tissue: liver; abundant tissue distribution of isozyme mPGES2
pH optimum: 7.2 (assay at)
Temperature optimum: 4 °C (assay at)
Names used: membrane-associated prostaglandin E synthase-2; MPGES2; prostaglandin E2 synthase

Sjoegren, T.; Nord, J.; Ek, M.; Johansson, P.; Liu, G.; Geschwindner, S. Crystal structure of microsomal prostaglandin E2 synthase provides insight into diversity in the MAPEG superfamily (2013), Proc. Natl. Acad. Sci. USA, 110, 3806-3811.
Organisms: Homo sapiens
Protein: PTGES (O14684) (isozyme microsomal PGE2 synthase-1)
Function: evolution (microsomal prostaglandin E2 synthase belongs to the MAPEG superfamily); the isozyme mPGES-1 structure reveals three well-defined active site cavities within the membrane-spanning region in each monomer interface of the trimeric structure. An important determinant of the active site cavity is a small cytosolic domain inserted between transmembrane helices I and II. A a 16-A-deep cone-shaped cavity extending from the cytosolic side into the membrane-spanning region might have a potential role in substrate access. Serine 127 plays a role in the catalytic mechanism, active site structure, overview
Localisation: microsome (microsomal isozyme PGE2 synthase-1)
Crystal structure: purified recombinant microsomal isozyme PGE2 synthase-1, in presence of beta-octyl-glycoside and GSH or 1-(4-phenylphenyl)-2-(S-glutathionyl)-ethanone (bis-phenyl-GSH), hanging drop vapor diffusion method, the reservoir solutions used contain 100 mM CAPSO, pH 9.5, 30% PEG 400, 100 mM NaCl, and 100 mM Li2SO4 (mersalyl acid soak and bis-phenyl-GSH complex) or 100 mM Tris, pH 8.0-8.5, 30% PEG400, 100 mM NaCl, and 1 mM TCEP (native GSH complex), 4°C, X-ray diffraction structure determination and analysis at 1.2 A resolution
Cloning: isozyme mPGES-1, recombinant functional expression in Spodoptera frugiperda Sf9 cells using the baculovirus transfection method
Purification: recombinant active isozyme mPGES-1 from Spodoptera frugiperda Sf9 cell microsomes by hydroxylapatite chromatography
Names used: microsomal PGE2 synthase-1; mPGES-1

Yao, L.; Chen, W.; Han, C.; Wu, T. Microsomal prostaglandin E synthase-1 protects against Fas-induced liver injury (2016), Am. J. Physiol. Gastrointest. Liver Physiol., 310, G1071-G1080 .
Organisms: Mus musculus
Natural substrates and products: Prostaglandin H2 -> Prostaglandin E2
Function: physiological function (microsomal prostaglandin E synthase-1 protects against Fas-induced liver injury and enhances epidermal growth factor receptor/Akt signaling)
Localisation: microsome
Source tissue: hepatocyte
Names used: microsomal prostaglandin E synthase-1; mPGES-1

Korotkova, M.; Jakobsson, P. Characterization of microsomal prostaglandin E synthase 1 inhibitors (2014), Basic Clin. Pharmacol. Toxicol., 114, 64-69 .
Organisms: Homo sapiens
Protein: PTGES (O14684)
Natural substrates and products: Prostaglandin H2 -> Prostaglandin E2
Inhibitors (-): AF3442; AF3485; MF63 (i.e. 2-(6-chloro-1H-phenanthro[9,10-d]imidazol-2-yl)-isophthalonitrile); PF-9184
IC50: 0.0000013 mM for MF63 (pH and temperature not specified in the publication); 0.00041 mM for AF3442 (pH and temperature not specified in the publication)
Localisation: microsome
Names used: mPGES-1; prostaglandin E synthase 1

Nakatani, Y.; Miyazaki, Y.; Hara, S. Cytosolic prostaglandin E synthase is involved in c-Fos expression in rat fibroblastic 3Y1 cells (2017), Biol. Pharm. Bull., 40, 1963-1967 .
Organisms: Mus musculus, Rattus norvegicus
Natural substrates and products: Prostaglandin H2 -> Prostaglandin E2 [Mus musculus, Rattus norvegicus]
Function: metabolism (the enzyme is involved in the activation of extracellular signal regulated kinase to promote c-Fos expression) [Mus musculus, Rattus norvegicus]
Localisation: cytosol [Mus musculus, Rattus norvegicus]
Source tissue: 3Y1-B clone 1 cell [Rattus norvegicus]; lung [Mus musculus]
Names used: cPGES/p23 [Mus musculus, Rattus norvegicus]; cytosolic prostaglandin E synthase [Mus musculus, Rattus norvegicus]

Gram, A.; Fox, B.; Buechler, U.; Boos, A.; Hoffmann, B.; Kowalewski, M.P. Canine placental prostaglandin E2 synthase expression, localization, and biological functions in providing substrates for prepartum PGF2alpha synthesis (2014), Biol. Reprod., 91, 154 .
Organisms: Canis lupus familiaris
Natural substrates and products: Prostaglandin H2 -> Prostaglandin E2
Source tissue: endometrium; endothelial cell; myometrium; placenta; uterine gland; Vero 2.2 cell
Subunits: x * 18000, His-tagged enzyme, SDS-PAGE
Purification: Ni-NTA column chromatography, and Superdex 200 gel filtration
Names used: PGE2-synthase; Prostaglandin E synthase; PTGES

Banerjee, A.; Pawar, M.Y.; Patil, S.; Yadav, P.S.; Kadam, P.A.; Kattige, V.G.; Deshpande, D.S.; Pednekar, P.V.; Pisat, M.K.; Gharat, L.A. Development of 2-aryl substituted quinazolin-4(3H)-one, pyrido[4,3-d]pyrimidin-4(3H)-one and pyrido[2,3-d]pyrimidin-4(3H)-one derivatives as microsomal prostaglandin E2 synthase-1 inhibitors (2014), Bioorg. Med. Chem. Lett., 24, 4838-4844 .
Organisms: Homo sapiens
Protein: PTGES (O14684)
Natural substrates and products: Prostaglandin H2 -> Prostaglandin E2
Inhibitors (-): (3R)-1-(7-chloro-2-[2-chloro-5-[(2-methylpropanamido)methyl]phenyl]-4-oxo-3,4-dihydroquinazolin-6-yl)pyrrolidin-3-yl acetate; (3S)-1-(7-chloro-2-[2-chloro-5-[(2-methylpropanamido)methyl]phenyl]-4-oxo-3,4-dihydroquinazolin-6-yl)pyrrolidin-3-yl acetate; 1-(7-chloro-2-[2-chloro-5-[(2-methylpropanamido)methyl]phenyl]-4-oxo-3,4-dihydroquinazolin-6-yl)-N-methylpiperidine-4-carboxamide (76% inhibition at 0.01 mM); 1-[5-chloro-6-(4-chlorophenyl)-1,3-benzoxazol-2-yl]-N-[(1S,3S)-3-(hydroxymethyl)cyclohexyl]piperidine-4-carboxamide (PF-4693627); 2-(2-chloro-6-fluorophenyl)-7-phenyl-1,5-dihydro-4H-naphtho[1,2-d]imidazol-4-one; 2-(6-chloro-1H-phenanthro[9,10-d]imidazol-2-yl)benzene-1,3-dicarbonitrile (MF-63); 2-(difluoromethyl)-5-[(2-methylpropanamido)methyl]-N-[4-methyl-5-[4-(trifluoromethyl)phenyl]-1H-imidazol-2-yl]pyridine-3-carboxamide; 2-(trifluoromethyl)-N-(3-[[5-(trifluoromethyl)pyridin-2-yl]carbamoyl]phenyl)benzamide; 2-chloro-4-[(2,2-dimethylpropanamido)methyl]-N-[3-[4-(trifluoromethyl)anilino][1,2]thiazolo[4,5-b]pyridin-7-yl]benzamide; 2-chloro-5-[(2,2-dimethylpropanamido)methyl]-N-[4-oxo-3-[4-(trifluoromethyl)phenyl]-3,4-dihydrophthalazin-6-yl]benzamide; 2-chloro-6-fluoro-N-[3-[4-(trifluoromethyl)anilino][1,2]thiazolo[4,5-b]pyridin-7-yl]benzamide; 2-[2-chloro-5-[(2-methylpropanamido)methyl]phenyl]-4-oxo-3,4-dihydroquinazoline-7-carboxamide (16% inhibition at 0.01 mM); 4-(phenylethynyl)-N-(2-sulfamoylbenzene-1-sulfonyl)benzamide (AZ-7847); 5-[5-bromo-2-(2-chloro-6-fluorophenyl)-1H-imidazol-4-yl]-2-(phenylethynyl)pyridine; N-(2-[2-chloro-5-[(2-methylpropanamido)methyl]phenyl]-4-oxo-3,4-dihydroquinazolin-7-yl)cyclopropanecarboxamide (74% inhibition at 0.01 mM); N-(3',4'-dichloro[1,1'-biphenyl]-4-yl)-4-hydroxy-1,1-dioxo-1,2-dihydro-1lambda~6~,2-benzothiazine-3-carboxamide (PF-1984); N-(3-chloro-2-methylphenyl)-6-[2-chloro-6-(trifluoromethyl)benzamido]-2-(methoxymethyl)-1H-benzimidazole-4-carboxamide; N-(4-bromophenyl)-2-[2-chloro-5-[(2,2-dimethylpropanamido)methyl]anilino]-6-(2,2-difluoroethoxy)-1-methyl-1H-benzimidazole-5-carboxamide; N-([3-[(4-chlorophenyl)ethynyl]phenyl]methyl)-N'-propan-2-yl-N-([3-[(pyridin-4-yl)ethynyl]phenyl]methyl)urea; N-([4-chloro-3-[4-oxo-7-(trifluoromethyl)-3,4-dihydroquinazolin-2-yl]phenyl]methyl)-2-methylpropanamide; N-([4-chloro-3-[7-chloro-4-oxo-6-(3-oxopiperazin-1-yl)-3,4-dihydroquinazolin-2-yl]phenyl]methyl)-2-methylpropanamide (79% inhibition at 0.01 mM); N-([4-chloro-3-[7-chloro-4-oxo-6-(pyridin-4-yl)-3,4-dihydroquinazolin-2-yl]phenyl]methyl)-2-methylpropanamide; N-([4-chloro-3-[7-chloro-6-(4-hydroxypiperidin-1-yl)-4-oxo-3,4-dihydroquinazolin-2-yl]phenyl]methyl)-2-methylpropanamide; N-([4-chloro-3-[7-chloro-6-(4-methylpiperazin-1-yl)-4-oxo-3,4-dihydroquinazolin-2-yl]phenyl]methyl)-2-methylpropanamide (75% inhibition at 0.01 mM); N-([4-chloro-3-[7-chloro-6-(morpholin-4-yl)-4-oxo-3,4-dihydroquinazolin-2-yl]phenyl]methyl)-2-methylpropanamide; N-tert-butyl-1-(7-chloro-2-[2-chloro-5-[(2-methylpropanamido)methyl]phenyl]-4-oxo-3,4-dihydroquinazolin-6-yl)azetidine-3-carboxamide; N-[(4-chloro-3-[4-oxo-6-[4-(trifluoromethyl)phenyl]-3,4-dihydroquinazolin-2-yl]phenyl)methyl]-2-methylpropanamide; N-[(4-chloro-3-[4-oxo-7-[4-(trifluoromethyl)phenyl]-3,4-dihydropyrido[2,3-d]pyrimidin-2-yl]phenyl)methyl]-2-methylpropanamide; N-[(4-chloro-3-[4-oxo-7-[4-(trifluoromethyl)phenyl]-3,4-dihydroquinazolin-2-yl]phenyl)methyl]-2-methylpropanamide; N-[(4-chloro-3-[4-oxo-7-[4-(trifluoromethyl)piperidin-1-yl]-3,4-dihydroquinazolin-2-yl]phenyl)methyl]-2-methylpropanamide; N-[(4-chloro-3-[4-oxo-7-[6-(trifluoromethyl)pyridin-3-yl]-3,4-dihydroquinazolin-2-yl]phenyl)methyl]-2-methylpropanamide; N-[(4-chloro-3-[7-chloro-4-oxo-6-[4-(trifluoromethyl)phenyl]-3,4-dihydroquinazolin-2-yl]phenyl)methyl]-2-methylpropanamide; N-[(4-chloro-3-[7-chloro-6-[(3R)-3-hydroxypyrrolidin-1-yl]-4-oxo-3,4-dihydroquinazolin-2-yl]phenyl)methyl]-2-methylpropanamide (95% inhibition at 0.01 mM); N-[(4-chloro-3-[7-chloro-6-[(3S)-3-hydroxypyrrolidin-1-yl]-4-oxo-3,4-dihydroquinazolin-2-yl]phenyl)methyl]-2-methylpropanamide (91% inhibition at 0.01 mM)
Inhibitors (-): N-[(4-chloro-3-[7-chloro-6-[4-(difluoromethyl)piperidin-1-yl]-4-oxo-3,4-dihydroquinazolin-2-yl]phenyl)methyl]-2-methylpropanamide; N-[(6-chloro-5-[4-oxo-7-[4-(trifluoromethyl)phenyl]-3,4-dihydropyrido[4,3-d]pyrimidin-2-yl]pyridin-3-yl)methyl]-2-methylpropanamide; N-[3-(4-bromophenyl)-4-oxo-3,4-dihydrophthalazin-6-yl]-2-chloro-6-fluorobenzamide; N-[3-[(4-bromophenyl)carbamoyl]-4-(2,2-difluoroethoxy)phenyl]-2-chloro-5-[(2,2-dimethylpropanamido)methyl]benzamide; N-[[3-(7-amino-4-oxo-3,4-dihydroquinazolin-2-yl)-4-chlorophenyl]methyl]-2-methylpropanamide (70% inhibition at 0.01 mM); N-[[3-(7-bromo-4-oxo-3,4-dihydroquinazolin-2-yl)-4-chlorophenyl]methyl]-2-methylpropanamide; N-[[4-chloro-3-(4-oxo-3,4-dihydroquinazolin-2-yl)phenyl]methyl]-2-methylpropanamide (67% inhibition at 0.01 mM); N-[[4-chloro-3-(7-chloro-4-oxo-3,4-dihydroquinazolin-2-yl)phenyl]methyl]-2-methylpropanamide; N-[[4-chloro-3-(7-chloro-6-cyclopropyl-4-oxo-3,4-dihydroquinazolin-2-yl)phenyl]methyl]-2-methylpropanamide; N-[[4-chloro-3-(7-chloro-6-methoxy-4-oxo-3,4-dihydroquinazolin-2-yl)phenyl]methyl]-2-methylpropanamide; N-[[4-chloro-3-(7-fluoro-4-oxo-3,4-dihydroquinazolin-2-yl)phenyl]methyl]-2-methylpropanamide (98% inhibition at 0.01 mM); N-[[4-chloro-3-(7-methoxy-4-oxo-3,4-dihydroquinazolin-2-yl)phenyl]methyl]-2-methylpropanamide; N-[[4-chloro-3-(7-nitro-4-oxo-3,4-dihydroquinazolin-2-yl)phenyl]methyl]-2-methylpropanamide; N-[[6-(difluoromethyl)-5-[4-oxo-7-[4-(trifluoromethyl)phenyl]-3,4-dihydropyrido[4,3-d]pyrimidin-2-yl]pyridin-3-yl]methyl]-2-methylpropanamide; N-[[6-(difluoromethyl)-5-[4-oxo-7-[4-(trifluoromethyl)phenyl]-3,4-dihydroquinazolin-2-yl]pyridin-3-yl]methyl]-2-methylpropanamide
IC50: 0.000003 mM for 2-chloro-4-[(2,2-dimethylpropanamido)methyl]-N-[3-[4-(trifluoromethyl)anilino][1,2]thiazolo[4,5-b]pyridin-7-yl]benzamide (pH and temperature not specified in the publication); 0.000004 mM for N-[[6-(difluoromethyl)-5-[4-oxo-7-[4-(trifluoromethyl)phenyl]-3,4-dihydropyrido[4,3-d]pyrimidin-2-yl]pyridin-3-yl]methyl]-2-methylpropanamide (pH and temperature not specified in the publication); 0.000005 mM for 2-chloro-5-[(2,2-dimethylpropanamido)methyl]-N-[4-oxo-3-[4-(trifluoromethyl)phenyl]-3,4-dihydrophthalazin-6-yl]benzamide (pH and temperature not specified in the publication); 0.000005 mM for N-[(6-chloro-5-[4-oxo-7-[4-(trifluoromethyl)phenyl]-3,4-dihydropyrido[4,3-d]pyrimidin-2-yl]pyridin-3-yl)methyl]-2-methylpropanamide (pH and temperature not specified in the publication); 0.000006 mM for N-[[6-(difluoromethyl)-5-[4-oxo-7-[4-(trifluoromethyl)phenyl]-3,4-dihydroquinazolin-2-yl]pyridin-3-yl]methyl]-2-methylpropanamide (pH and temperature not specified in the publication); 0.000007 mM for N-tert-butyl-1-(7-chloro-2-[2-chloro-5-[(2-methylpropanamido)methyl]phenyl]-4-oxo-3,4-dihydroquinazolin-6-yl)azetidine-3-carboxamide (pH and temperature not specified in the publication); 0.000007 mM for N-[(4-chloro-3-[4-oxo-7-[4-(trifluoromethyl)phenyl]-3,4-dihydroquinazolin-2-yl]phenyl)methyl]-2-methylpropanamide (pH and temperature not specified in the publication); 0.00001 mM for N-[(4-chloro-3-[4-oxo-7-[4-(trifluoromethyl)phenyl]-3,4-dihydropyrido[2,3-d]pyrimidin-2-yl]phenyl)methyl]-2-methylpropanamide (pH and temperature not specified in the publication); 0.000016 mM for N-[(4-chloro-3-[4-oxo-7-[6-(trifluoromethyl)pyridin-3-yl]-3,4-dihydroquinazolin-2-yl]phenyl)methyl]-2-methylpropanamide (pH and temperature not specified in the publication); 0.000024 mM for N-[(4-chloro-3-[7-chloro-6-[4-(difluoromethyl)piperidin-1-yl]-4-oxo-3,4-dihydroquinazolin-2-yl]phenyl)methyl]-2-methylpropanamide (pH and temperature not specified in the publication); 0.000026 mM for N-([4-chloro-3-[4-oxo-7-(trifluoromethyl)-3,4-dihydroquinazolin-2-yl]phenyl]methyl)-2-methylpropanamide (pH and temperature not specified in the publication); 0.000032 mM for N-[[4-chloro-3-(7-chloro-6-cyclopropyl-4-oxo-3,4-dihydroquinazolin-2-yl)phenyl]methyl]-2-methylpropanamide (pH and temperature not specified in the publication); 0.000036 mM for N-[(4-chloro-3-[7-chloro-4-oxo-6-[4-(trifluoromethyl)phenyl]-3,4-dihydroquinazolin-2-yl]phenyl)methyl]-2-methylpropanamide (pH and temperature not specified in the publication); 0.000036 mM for N-[[3-(7-bromo-4-oxo-3,4-dihydroquinazolin-2-yl)-4-chlorophenyl]methyl]-2-methylpropanamide (pH and temperature not specified in the publication); 0.000042 mM for N-[[4-chloro-3-(7-chloro-4-oxo-3,4-dihydroquinazolin-2-yl)phenyl]methyl]-2-methylpropanamide (pH and temperature not specified in the publication); 0.000055 mM for N-[(4-chloro-3-[4-oxo-6-[4-(trifluoromethyl)phenyl]-3,4-dihydroquinazolin-2-yl]phenyl)methyl]-2-methylpropanamide (pH and temperature not specified in the publication); 0.000058 mM for N-([4-chloro-3-[4-oxo-7-(trifluoromethyl)-3,4-dihydroquinazolin-2-yl]phenyl]methyl)-2-methylpropanamide (pH and temperature not specified in the publication); 0.000063 mM for N-[[4-chloro-3-(7-nitro-4-oxo-3,4-dihydroquinazolin-2-yl)phenyl]methyl]-2-methylpropanamide (pH and temperature not specified in the publication); 0.000074 mM for N-[(4-chloro-3-[4-oxo-7-[4-(trifluoromethyl)piperidin-1-yl]-3,4-dihydroquinazolin-2-yl]phenyl)methyl]-2-methylpropanamide (pH and temperature not specified in the publication); 0.000111 mM for N-[[4-chloro-3-(7-chloro-6-methoxy-4-oxo-3,4-dihydroquinazolin-2-yl)phenyl]methyl]-2-methylpropanamide (pH and temperature not specified in the publication); 0.000157 mM for 2-chloro-6-fluoro-N-[3-[4-(trifluoromethyl)anilino][1,2]thiazolo[4,5-b]pyridin-7-yl]benzamide (pH and temperature not specified in the publication); 0.000179 mM for N-[3-(4-bromophenyl)-4-oxo-3,4-dihydrophthalazin-6-yl]-2-chloro-6-fluorobenzamide (pH and temperature not specified in the publication)
IC50: 0.000243 mM for (3S)-1-(7-chloro-2-[2-chloro-5-[(2-methylpropanamido)methyl]phenyl]-4-oxo-3,4-dihydroquinazolin-6-yl)pyrrolidin-3-yl acetate (pH and temperature not specified in the publication); 0.000248 mM for (3R)-1-(7-chloro-2-[2-chloro-5-[(2-methylpropanamido)methyl]phenyl]-4-oxo-3,4-dihydroquinazolin-6-yl)pyrrolidin-3-yl acetate (pH and temperature not specified in the publication); 0.000261 mM for N-([4-chloro-3-[7-chloro-6-(morpholin-4-yl)-4-oxo-3,4-dihydroquinazolin-2-yl]phenyl]methyl)-2-methylpropanamide (pH and temperature not specified in the publication); 0.000304 mM for N-[[4-chloro-3-(7-methoxy-4-oxo-3,4-dihydroquinazolin-2-yl)phenyl]methyl]-2-methylpropanamide (pH and temperature not specified in the publication); 0.000481 mM for N-([4-chloro-3-[7-chloro-4-oxo-6-(pyridin-4-yl)-3,4-dihydroquinazolin-2-yl]phenyl]methyl)-2-methylpropanamide (pH and temperature not specified in the publication); 0.000713 mM for N-([4-chloro-3-[7-chloro-6-(4-hydroxypiperidin-1-yl)-4-oxo-3,4-dihydroquinazolin-2-yl]phenyl]methyl)-2-methylpropanamide (pH and temperature not specified in the publication)
Localisation: microsome
Names used: microsomal prostaglandin E2 synthase-1; mPGES-1